OR5K4 (olfactory receptor, family 5, subfamily K, member 4)
Signalling relations curated in SPIKE. Organism: Homo sapiens.

- Member of: Olfactory receptors-F5 (family)